Organism: Parafrankia sp. (strain EAN1pec)

Sub-pathway: chorismate from D-erythrose 4-phosphate and phosphoenolpyruvate
Step 7 of 7: Chorismate synthase, gene aroC (Franean1_1699), UniProt A8LE02, EC 4.2.3.5
  5-O-(1-carboxyvinyl)-3-phosphoshikimate = chorismate + phosphate [RHEA:21020]
  Cofactors: FMNH2
  Function: Catalyzes the anti-1,4-elimination of the C-3 phosphate and the C-6 proR hydrogen from 5-enolpyruvylshikimate-3-phosphate (EPSP) to yield chorismate, which is the branch point compound that serves as the starting substrate for the three terminal pathways of aromatic amino acid biosynthesis. This reaction introduces a second double bond into the aromatic ring system.
  Evidence for the pathway: by sequence model

Pathway: chorismate biosynthesis (metabolic intermediate biosynthesis) in Parafrankia sp. (strain EAN1pec).
